EC 3.6.1.24: nucleoside phosphoacylhydrolase

Class: Hydrolases (EC 3.-.-.-) > Acting on acid anhydrides (EC 3.6.-.-) > In phosphorus-containing anhydrides (EC 3.6.1.-)
Reaction catalysed:
- Hydrolyzes mixed phospho-anhydride bonds
Comments:
- Attacks ribonucleoside 5'-nitrophenylphosphates, but is inactive against phosphodiesters.
